Pathway figure: RhoA/Rho-kinase signaling pathway for Ca2+ sensitization in cavernosal smooth-muscle cells
Paper: A Systematic Review on Rho-Kinase as a Potential Therapeutic Target for the Treatment of Erectile Dysfunction. Kaleab Alemayehu Zewdie, et al. Res Rep Urol. 2020;12:261-272. PMC7373493, Figure 2
Possible Homo sapiens genes, matched automatically to the figure's text: SGCB, PRKG1, RHOA, ARHGDIA, ARHGDIB, ARHGDIG, ROCK2, ROCK1
